Pathway figure: Core components of the Hippo signaling pathway and their regulation in the GV and MI-stage oocyte
Paper: “Biomechanical Signaling in Oocytes and Parthenogenetic Cells”. Georgia Pennarossa, et al. Front Cell Dev Biol. 2021;9:646945. PMC7905081, F1
Text mining of the figure suggests these Homo sapiens genes: AMOT, NF2, MST1, SAV1, LATS1, LATS2
Text mining of the figure suggests these Mus musculus genes: Amot, Nf2, Mst1, Sav1, Lats1, Lats2

Caption: Schematic representation of the core components of the Hippo signaling pathway and their regulation in the GV and MI-stage oocyte.
